A biosynthetic gene cluster
Organism: Streptomyces hygrospinosus (NCBI taxon 516360)
Biosynthetic class: other
Locus: KY014292.1
Annotation: completeness unknown, quality questionable.

Genes, in cluster order
ARE72409.1 (381 aa, + strand): putative phosphotransferase. predicted role: biosynthetic, additional; domains APH
aniQ (ARE72410.1; 441 aa, + strand): putative aminotransferase. predicted role: biosynthetic; domain order Aminotran_3
aniP (ARE72411.1; 603 aa, + strand): putative transketolase. predicted role: biosynthetic; domains DXP_synthase_N
aniO (ARE72412.1; 462 aa, + strand): glycosyl transferase. predicted role: biosynthetic; domains Glycos_transf_1
aniN (ARE72413.1; 275 aa, + strand): short-chain dehydrogenase. predicted role: biosynthetic, additional; domain order PKS_KR
ARE72414.1 (208 aa, + strand): hypothetical protein
aniL (ARE72415.1; 393 aa, + strand): MFS transporter
aniK (ARE72416.1; 331 aa, + strand): O-methyltransferase. predicted role: biosynthetic, additional
ARE72417.1 (291 aa, + strand): putative phosphatase
aniI (ARE72418.1; 222 aa, + strand): acetyltransferase. predicted role: biosynthetic, additional; domains Mac
h (ARE72419.1; 255 aa, + strand): hypothetical protein. predicted role: biosynthetic, additional
aniG (ARE72420.1; 577 aa, + strand): alpha-glucosidase. predicted role: biosynthetic; domains Alpha-amylase
aniF (ARE72421.1; 208 aa, - strand): LuxR family transcriptional regulator. predicted role: regulatory

References: PMID 28373542

This cluster makes anisomycin (MIBiG BGC0001510).

Compounds
anisomycin: C14H19NO4, 265.1314 Da; SMILES COC1=CC=C(C[C@H]2NC[C@H](O)[C@H]2OC(C)=O)C=C1; bioactivity: antifungal, antiprotozoal, cytotoxic; database ids npatlas:NPA017379